guanosine(7) in tRNA + S-adenosyl-L-methionine = N(2)-methylguanosine(7) in tRNA + S-adenosyl-L-homocysteine + H(+)
Rhea reaction RHEA:83419

Participants:
- guanosine(7) in tRNA: GENERIC:20126; reactive part GMP residue (CHEBI:74269, position 7)
- S-adenosyl-L-methionine [S-adenosyl-L-methionine zwitterion]: CHEBI:59789; formula C15H23N6O5S, charge 1; SMILES C[S+](CC[C@H]([NH3+])C(=O)[O-])C[C@H]1O[C@@H](n2cnc3c(N)ncnc32)[C@H](O)[C@@H]1O
- N(2)-methylguanosine(7) in tRNA: GENERIC:20127; reactive part N(2)-methylguanosine 5'-monophosphate residue (CHEBI:74481, position 7)
- S-adenosyl-L-homocysteine [S-adenosyl-L-homocysteine zwitterion]: CHEBI:57856; formula C14H20N6O5S, charge 0; SMILES Nc1ncnc2c1ncn2[C@@H]1O[C@H](CSCC[C@H]([NH3+])C(=O)[O-])[C@@H](O)[C@H]1O
- H(+) [hydron]: CHEBI:15378; formula H, charge 1; SMILES [H+]
Reaction SMILES (left to right): *O[C@H]1[C@@H](O)[C@H](N2C=NC3=C2N=C(N)NC3=O)O[C@@H]1COP(*)(=O)[O-].C[S+](CC[C@H]([NH3+])C(=O)[O-])C[C@H]1O[C@@H](N2C=NC3=C2N=CN=C3N)[C@H](O)[C@@H]1O>>*O[C@H]1[C@@H](O)[C@H](N2C=NC3=C2N=C(NC)NC3=O)O[C@@H]1COP(*)(=O)[O-].NC1=NC=NC2=C1N=CN2[C@@H]1O[C@H](CSCC[C@H]([NH3+])C(=O)[O-])[C@@H](O)[C@H]1O.[H+]
Status: approved, chemically balanced.

Enzymes curated in Swiss-Prot (3 proteins, 3 organisms):
- Homo sapiens (Human): THUMPD3, tRNA (guanine(6)-N(2))-methyltransferase THUMP3 (Q9BV44; physiological direction left-to-right; experimental; PMID:34669960)
- Bos taurus (Bovine): THUMPD3, tRNA (guanine(6)-N(2))-methyltransferase THUMP3 (Q2T9W2; physiological direction left-to-right; by similarity)
- Mus musculus (Mouse): Thumpd3, tRNA (guanine(6)-N(2))-methyltransferase THUMP3 (P97770; physiological direction left-to-right; by similarity)

Literature: PMID:34669960
